Complex: BKCA alpha-Cav1.2 channel complex
Species: Rattus norvegicus
Database: CORUM
Description: BKCa-Cav complexes reconstitute a functional "Ca(2+) nanodomain" where Ca(2+) influx through the Cav channel activates BKCa in the physiological voltage range with submillisecond kinetics.
Functions: cation transmembrane transporter activity; cation transport; ion channel activity; response to stimulus; plasma membrane
Cell line: central nervous system
Purification: affinity chromatography technologies; coimmunoprecipitation
Reference: PMID 17068255

Subunits (2):
- Cacna1c (calcium voltage-gated channel subunit alpha1 C): Voltage-dependent L-type calcium channel subunit alpha-1C
- Kcnma1 (potassium calcium-activated channel subfamily M alpha 1): Calcium-activated potassium channel subunit alpha-1
